Regulator: DUSP26 (dual specificity phosphatase 26)
Species: Homo sapiens
Database: CollecTRI2
Regulator class: candidate transcription cofactor
Content: signed links from curated resources and from text mining of abstracts (ExTRI2); counts in brackets are statements of an increase or a decrease

Activated targets (3):
- APP (amyloid beta precursor protein): ExTRI2 (4 up, 0 down); PMID 26924229, 29250778
- NPHS1 (NPHS1 adhesion molecule, nephrin): ExTRI2; PMID 31155289
- RUNX2 (RUNX family transcription factor 2): ExTRI2; PMID 34179958

Repressed targets (9):
- BAX (BCL2 associated X, apoptosis regulator): ExTRI2 (0 up, 2 down); PMID 20562916
- BBC3 (BCL2 binding component 3): ExTRI2 (0 up, 2 down); PMID 20562916
- CDKN1A (cyclin dependent kinase inhibitor 1A): ExTRI2 (0 up, 2 down); PMID 20562916
- DBH (dopamine beta-hydroxylase): ExTRI2; PMID 23996700
- DPP4 (dipeptidyl peptidase 4): ExTRI2 (1 up, 1 down); PMID 34179958
- MAP3K7 (mitogen-activated protein kinase kinase kinase 7): ExTRI2; PMID 30582764
- MAPK8 (mitogen-activated protein kinase 8): ExTRI2; PMID 37012870
- TGFB1 (transforming growth factor beta 1): ExTRI2 (0 up, 2 down); PMID 31155289
- TP53 (tumor protein p53): ExTRI2 (1 up, 3 down); PMID 20562916, 27209699, 23298255

Targets with no sign in the literature, given a negative sign by the database's default rules (1):
- CDH1 (cadherin 1): ExTRI2; PMID 36053282
